RHEA:37859: octanoyl-CoA + 1-hexadecanoyl-sn-glycero-3-phosphocholine = 1-hexadecanoyl-2-octanoyl-sn-glycero-3-phosphocholine + CoA

Participants:
- octanoyl-CoA [octanoyl-CoA(4−)]: CHEBI:57386; formula C29H46N7O17P3S, charge -4; SMILES CCCCCCCC(=O)SCCNC(=O)CCNC(=O)[C@H](O)C(C)(C)COP(=O)([O-])OP(=O)([O-])OC[C@H]1O[C@@H](n2cnc3c(N)ncnc32)[C@H](O)[C@@H]1OP(=O)([O-])[O-]
- 1-hexadecanoyl-sn-glycero-3-phosphocholine: CHEBI:72998; formula C24H50NO7P, charge 0; SMILES CCCCCCCCCCCCCCCC(=O)OC[C@@H](O)COP(=O)([O-])OCC[N+](C)(C)C
- 1-hexadecanoyl-2-octanoyl-sn-glycero-3-phosphocholine [1-palmitoyl-2-capryloyl-sn-glycero-3-phosphocholine]: CHEBI:75302; formula C32H64NO8P, charge 0; SMILES CCCCCCCCCCCCCCCC(=O)OC[C@H](COP(=O)([O-])OCC[N+](C)(C)C)OC(=O)CCCCCCC
- CoA [coenzyme A(4−)]: CHEBI:57287; formula C21H32N7O16P3S, charge -4; SMILES CC(C)(COP(=O)([O-])OP(=O)([O-])OC[C@H]1O[C@@H](n2cnc3c(N)ncnc32)[C@H](O)[C@@H]1OP(=O)([O-])[O-])[C@@H](O)C(=O)NCCC(=O)NCCS
Reaction SMILES (left to right): CCCCCCCC(=O)SCCNC(=O)CCNC(=O)[C@H](O)C(C)(C)COP(=O)([O-])OP(=O)([O-])OC[C@H]1O[C@@H](N2C=NC3=C2N=CN=C3N)[C@H](O)[C@@H]1OP(=O)([O-])[O-].CCCCCCCCCCCCCCCC(=O)OC[C@@H](O)COP(=O)([O-])OCC[N+](C)(C)C>>CCCCCCCCCCCCCCCC(=O)OC[C@H](COP(=O)([O-])OCC[N+](C)(C)C)OC(=O)CCCCCCC.CC(C)(COP(=O)([O-])OP(=O)([O-])OC[C@H]1O[C@@H](N2C=NC3=C2N=CN=C3N)[C@H](O)[C@@H]1OP(=O)([O-])[O-])[C@@H](O)C(=O)NCCC(=O)NCCS
Status: approved, chemically balanced.
Gene Ontology function: GO:0047184 1-acylglycerophosphocholine O-acyltransferase activity
Specific form of: a 1-acyl-sn-glycero-3-phosphocholine + an acyl-CoA = a 1,2-diacyl-sn-glycero-3-phosphocholine + CoA (RHEA:12937)

Enzymes curated in Swiss-Prot (4 proteins, 4 organisms):
- Mus musculus (Mouse): Lpcat1, Lysophosphatidylcholine acyltransferase 1 (Q3TFD2; physiological direction left-to-right; experimental; PMID:16704971, PMID:18285344)
- Danio rerio (Zebrafish) (Brachydanio rerio): lpcat1, Lysophosphatidylcholine acyltransferase 1 (Q1LWG4; physiological direction left-to-right; by similarity)
- Homo sapiens (Human): LPCAT1, Lysophosphatidylcholine acyltransferase 1 (Q8NF37; physiological direction left-to-right; by similarity)
- Rattus norvegicus (Rat): Lpcat1, Lysophosphatidylcholine acyltransferase 1 (Q1HAQ0; physiological direction left-to-right; by similarity)

Literature: PMID:16704971, PMID:18285344
